Ochratoxin A (cpd06845) in ModelSEED biochemistry

formula C20H17ClNO6, charge -1, mass 402.0; SMILES C[C@@H]1Cc2c(Cl)cc(C(=O)N[C@@H](Cc3ccccc3)C(=O)[O-])c(O)c2C(=O)O1; InChIKey RWQKHEORZBHNRI-BMIGLBTASA-M

Synonyms: N-{[(3R)-5-chloro-8-hydroxy-3-methyl-1-oxo-3,4-dihydro-1H-2-benzopyran-7-yl]carbonyl}-L-phenylalanine

KEGG C09955; MetaCyc CPD-22712

Formed in:
- O2 + H+ + Cl- + FADH2 + ochratoxin B => 2 H2O + FAD + Ochratoxin A (rxn59700)
Consumed in:
- H2O + Ochratoxin A <=> L-Phenylalanine + ochratoxin alpha (rxn58414)